Pathway figure: Pathways for a) degradation of atrazine in Pseudomonas sp
Paper: Evolution of Efficient Pathways for Degradation of Anthropogenic Chemicals. Shelley D. Copley. Nat Chem Biol. ;5(8):559-566. PMC2867350, F1

Caption: Pathways for a) degradation of atrazine in Pseudomonas sp. strain ADP and b) degradation of pentachlorophenol in Sphingobium chlorophenolicum sp. Strain ATCC 39723,. Highlighted in blue is the part of each pathway that converts the anthropogenic compound into an intermediate in a standard metabolic pathway.
